MNXR183784: tRNA uracil 4-sulfurtransferase

Reaction: a 4-thiouracil in tRNA + diphosphate + a [ThiI sulfur-carrier protein]-L-cysteine + 2 Oxidized-ferredoxins + AMP = a uracil1498 in 16S rRNA + C15812 + ATP + 2 Reduced-ferredoxins
Not balanced or not checked.
Compounds:
- a 4-thiouracil in tRNA (MNXM1101121; metacycM:tRNA-4-thiouridine), C9H10N2O11P2S*2, charge -2, SMILES [*]OP(=O)([O-])OC[C@H]1O[C@@H](N2C=CC(=S)NC2=O)[C@H](O)[C@@H]1OP(=O)([O-])O[*]
- diphosphate (MNXM11; chebi:33019), HO7P2, charge -3, SMILES [H]OP(=O)([O-])OP(=O)([O-])[O-]
- a [ThiI sulfur-carrier protein]-L-cysteine (MNXM12970; metacycM:Sulfur-Carrier-Proteins-ThiI), C3H5NOS*2, charge 0, SMILES [*]N[C@@H](CS)C([*])=O
- Oxidized-ferredoxins (MNXM588581; seedM:cpd27757), Fe2S2*8, charge 6, SMILES [*][*][Fe+3]1([*][*])S[Fe+3]([*][*])([*][*])S1
- AMP (MNXM728294; chebi:456215), C10H12N5O7P, charge -2, SMILES NC1=NC=NC2=C1N=CN2[C@@H]1O[C@H](COP(=O)([O-])[O-])[C@@H](O)[C@H]1O
- a uracil1498 in 16S rRNA (MNXM14046; metacycM:16S-rRNA-uracil1498), C9H10N2O12P2*2, charge -2, SMILES [*]OP(=O)([O-])OC[C@H]1O[C@@H](N2C=CC(=O)NC2=O)[C@H](O)[C@@H]1OP(=O)([O-])O[*]
- C15812 (MNXM163766; seedM:cpd14548)
- ATP (MNXM3; chebi:30616), C10H12N5O13P3, charge -4, SMILES NC1=NC=NC2=C1N=CN2[C@@H]1O[C@H](COP(=O)([O-])OP(=O)([O-])OP(=O)([O-])[O-])[C@@H](O)[C@H]1O
- Reduced-ferredoxins (MNXM681091; seedM:cpd28082), Fe2S2*8, charge 5, SMILES [*][*][Fe+2]1([*][*])S[Fe+3]([*][*])([*][*])S1
EC numbers: 2.8.1.4 (tRNA uracil 4-sulfurtransferase)

The same reaction in each source database:
- ModelSEED rxn40986: ATP + H+ + C15812 + 16S-rRNA-uracil1498 + 2 Reduced-ferredoxins = PPi + AMP + 2 Oxidized-ferredoxins + Sulfur-Carrier-Proteins-ThiI + tRNA-4-thiouridine
